GCLC (Homo sapiens): relations recorded in Comparative Toxicogenomics Database
Gene-to-gene relations here were derived automatically, often by joining two papers through a shared chemical. They need not mean that one gene acts on the other.

GCLC catalyses a step that precedes the step catalysed by GSTA1 [PMID 8886613, 9084911, 12504668, 15946636, 17724089, 18556457 and 2 more]; GSTA2 [PMID 9084911, 9877184, 12504668, 15946636, 17724089, 18556457 and 2 more]; GSTA4 [PMID 12504668, 14727915, 17724089, 18556457, 21728338, 21833590]; GSTM1 [PMID 6095330, 7826396, 8886613, 9084911, 9545290, 10973735 and 5 more]; GSTM2 [PMID 8924604, 10858281, 12504668, 17724089, 18556457, 21728338 and 1 more]; GSTM3 [PMID 9545290, 12504668, 17724089, 18556457, 21728338, 21833590]; GSTP1 [PMID 7826396, 8886613, 9877184, 12504668, 17724089, 18556457 and 2 more]; GSTT1 [PMID 12504668, 14727918, 17724089, 18556457, 21728338, 21833590]; GSTZ1 [PMID 1846734, 12504668, 17724089, 18556457, 21728338, 21833590]; IL1B [PMID 32715377]; MPO [PMID 12504668, 17724089, 18556457, 21728338, 21833590]; MTF1 [PMID 26529669].
GCLC changes the state of A1BG [PMID 23896426]; A2M [PMID 23896426]; ABCC1 [PMID 11673643, 12504668, 15579473, 16599007, 17724089, 18556457 and 2 more]; AFM [PMID 23896426]; AGT [PMID 23896426]; AHR [PMID 18556457, 23135549, 25596134, 29502740]; AKR1B1 [PMID 11306073, 11673643, 12504668, 16599007, 17724089, 18556457 and 2 more]; AKT1 [PMID 18556457]; ALB [PMID 11673643, 12504668, 16599007, 17274600, 17724089, 18556457 and 4 more]; AMBP [PMID 23896426]; ANG [PMID 18556457, 26138014]; APCS [PMID 23896426]; APOA1 [PMID 23896426]; APOA2 [PMID 23896426]; APOA4 [PMID 23896426]; APOB [PMID 23896426]; APOE [PMID 23896426]; APP [PMID 12182891, 16266835, 19515364, 25673500]; AR [PMID 11751618, 18556457]; AS3MT [PMID 11673643, 12504668, 16599007, 17724089, 18556457, 21728338 and 3 more]; ATF4 [PMID 11673643, 12504668, 16599007, 17724089, 18556457, 21728338 and 2 more]; ATP5PF [PMID 15949477, 32715377]; AZGP1 [PMID 23896426]; B2M [PMID 22995156, 33857584]; BCL2 [PMID 17136320, 32715377].
GCLC changes the state of BCL2L1 [PMID 10970901]; BGLAP [PMID 31756223]; BID [PMID 10970901, 11673643, 12504668, 16219905, 16421179, 16599007 and 10 more]; C1QB [PMID 23896426]; C1QC [PMID 23896426]; C1R [PMID 23896426]; C1S [PMID 23896426]; C3 [PMID 23896426]; C4B [PMID 23896426]; C4BPA [PMID 23896426]; C5 [PMID 23896426]; C8G [PMID 23896426]; CALML5 [PMID 23896426]; CASP1 [PMID 18556457, 26809137, 30796460, 35650140]; CASP12 [PMID 19442655, 37300854]; CASP3 [PMID 11673643, 12140745, 12504668, 16264267, 16478757, 16597613 and 53 more]; CASP7 [PMID 11673643, 12504668, 16599007, 17724089, 18556457, 21728338 and 3 more]; CASP8 [PMID 11673643, 12504668, 16599007, 17724089, 18556457, 21728338 and 2 more]; CASP9 [PMID 18556457, 19442655, 19515364, 23405080, 24419708, 29115570 and 1 more]; CCL17 [PMID 18556457, 26138014]; CCL2 [PMID 10919993, 11673643, 12504668, 16599007, 17724089, 18556457 and 3 more]; CCL3 [PMID 18556457, 36416909]; CCL5 [PMID 10919993, 11673643, 12504668, 16599007, 17724089, 18556457 and 3 more]; CCL8 [PMID 18556457, 26138014]; CCND1 [PMID 18556457, 20219890, 24015267].
GCLC changes the state of CCNE1 [PMID 20839231]; CDC20 [PMID 18556457, 20054826]; CDC27 [PMID 18556457, 20054826]; CDH1 [PMID 18556457, 18791180]; CDK1 [PMID 20839231]; CDKN1A [PMID 20839231]; CFB [PMID 23896426]; CFH [PMID 23896426]; CFI [PMID 23896426]; CLU [PMID 23896426]; CP [PMID 23896426]; CSF2 [PMID 18556457, 30572105]; CTSL [PMID 18556457, 25639782]; CXCL12 [PMID 18556457, 24015267, 26138014]; CXCL8 [PMID 10919993, 11673643, 12504668, 16599007, 17391980, 17724089 and 9 more]; CYP1A1 [PMID 18556457, 23135549, 25596134, 29502740]; CYP3A4 [PMID 11673643, 12504668, 16599007, 17724089, 18206979, 18556457 and 2 more]; DCD [PMID 23896426]; DSG1 [PMID 23896426]; DSP [PMID 23896426]; EGFR [PMID 31468104]; EP300 [PMID 24632381, 29751399]; EPAS1 [PMID 35504338]; EPO [PMID 10866824]; ERG [PMID 18556457, 29571895].
GCLC changes the state of ERN1 [PMID 18556457, 33813002]; ESR1 [PMID 10770491, 11751618, 18556457, 20219890, 21829690, 24015267]; F11 [PMID 23896426]; F12 [PMID 23896426]; F2 [PMID 23896426]; F5 [PMID 23896426]; FAS [PMID 16039944, 19515364]; FCN3 [PMID 23896426]; FN1 [PMID 23896426]; FOS [PMID 24015267]; FTL [PMID 16790936]; GAPDH [PMID 11673643, 12504668, 16599007, 17724089, 18556457, 21728338 and 2 more]; GC [PMID 23896426]; GSN [PMID 23896426]; GSTA1 [PMID 11673643, 12147362, 12504668, 16599007, 17724089, 18556457 and 2 more]; GSTA3 [PMID 11673643, 12504668, 15454730, 15595823, 16599007, 17724089 and 3 more]; GSTM1 [PMID 11673643, 12504668, 16599007, 17724089, 18556457, 21728338 and 2 more]; GSTZ1 [PMID 9396740, 11327815, 11673643, 12504668, 12852784, 15173170 and 5 more]; HBA1 [PMID 23896426]; HBA2 [PMID 23896426]; HBB [PMID 23896426]; HIF1A [PMID 10866824, 35504338]; HMOX1 [PMID 17244614, 19515364]; HP [PMID 23896426]; HPR [PMID 23896426].
GCLC changes the state of HPX [PMID 23896426]; HRAS [PMID 9345283, 11673643, 12504668, 16599007, 17724089, 18556457 and 2 more]; HRG [PMID 23896426]; HRNR [PMID 23896426]; HSF1 [PMID 11341981, 16460681, 17244614, 18556457, 19515364]; HSPA1A [PMID 16460681, 17244614, 19515364]; IFNG [PMID 11673643, 12504668, 16599007, 17079650, 17724089, 18214930 and 4 more]; IGF1 [PMID 9648927]; IGF1R [PMID 9648927]; IGF2 [PMID 9648927]; IGFALS [PMID 23896426]; IGFBP4 [PMID 18556457, 26138014]; IGH [PMID 23896426]; IGHA1 [PMID 23896426]; IGHG1 [PMID 23896426]; IGHG4 [PMID 23896426]; IGHM [PMID 23896426]; IGK [PMID 23896426]; IGKV3-20 [PMID 23896426]; IGKV3D-15 [PMID 23896426]; IGL [PMID 23896426]; IGLV3-21 [PMID 23896426]; IL10 [PMID 11673643, 12504668, 16599007, 17724089, 18214930, 18556457 and 3 more]; IL12B [PMID 18556457, 36416909]; IL13 [PMID 11673643, 12504668, 16599007, 17079650, 17724089, 18214930 and 3 more].
GCLC changes the state of IL18 [PMID 18556457, 30796460, 34510229]; IL1B [PMID 18556457, 19515364, 20600710, 26138014, 26809137, 30796460 and 2 more]; IL2 [PMID 22429591, 32715377, 36094808]; IL4 [PMID 11673643, 12504668, 16599007, 17724089, 18214930, 18556457 and 3 more]; IL6 [PMID 7536360, 11673643, 12504668, 16599007, 17079650, 17724089 and 11 more]; INS [PMID 18556457, 31555879, 35457000]; ITIH1 [PMID 23896426]; ITIH2 [PMID 23896426]; ITIH4 [PMID 23896426]; JCHAIN [PMID 23896426]; JUN [PMID 18556457, 20219890, 24015267]; JUP [PMID 23896426]; KITLG [PMID 18556457, 26138014]; KLKB1 [PMID 23896426]; KNG1 [PMID 23896426]; KRT1 [PMID 23896426]; KRT10 [PMID 23896426]; KRT14 [PMID 23896426]; KRT16 [PMID 23896426]; KRT17 [PMID 23896426]; KRT2 [PMID 23896426]; KRT5 [PMID 23896426]; KRT6A [PMID 23896426]; KRT6B [PMID 23896426]; KRT6C [PMID 23896426].
GCLC changes the state of KRT78 [PMID 23896426]; KRT9 [PMID 23896426]; LBP [PMID 23896426]; LCN2 [PMID 18556457, 27888128]; LMNA [PMID 18556457, 28229933]; LMNB1 [PMID 18556457, 28229933]; LMNB2 [PMID 18556457, 28229933]; LRG1 [PMID 23896426]; LYZ [PMID 28625800, 29751399]; MAD2L1 [PMID 18556457, 20054826]; MME [PMID 19515364, 25673500]; MMP1 [PMID 18556457, 30572105]; MMP12 [PMID 18556457, 30572105]; MMP2 [PMID 11673643, 11929863, 12504668, 15147517, 16599007, 17561096 and 10 more]; MMP3 [PMID 18556457, 30572105]; MMP7 [PMID 18556457, 30572105]; MMP9 [PMID 11673643, 12504668, 15147517, 16599007, 17015178, 17724089 and 8 more]; MST1 [PMID 23896426]; MT1A [PMID 8924612, 20329713, 22242602]; MT2A [PMID 11087412, 15698955]; MT3 [PMID 11087412, 11994011, 12220637, 15461142, 15698955, 15755312 and 2 more]; MTF1 [PMID 18556457, 22057392, 24962574, 28507149, 35027733]; MYC [PMID 18556457, 20219890, 24015267]; NAT1 [PMID 18556457, 19515364, 20591428, 20810355]; NAT2 [PMID 18556457, 20810355].
GCLC changes the state of NCOA2 [PMID 18556457, 21229763]; NFE2L2 [PMID 15521073, 18556457, 24632381, 29751399]; NFKB1 [PMID 11673643, 12504668, 16599007, 17640567, 17724089, 18556457 and 2 more]; NOTCH1 [PMID 18556457, 25118938]; NOTCH4 [PMID 18556457, 25118938]; NR3C1 [PMID 2298732]; OGG1 [PMID 15760895]; ORM1 [PMID 23896426]; ORM2 [PMID 23896426]; PARK7 [PMID 19515364, 23792957]; PARP1 [PMID 11673643, 12504668, 14660655, 16112521, 16599007, 16785314 and 28 more]; PIP [PMID 23896426]; PON1 [PMID 23896426]; PPBP [PMID 18556457, 23896426, 26138014]; PPP2CA [PMID 18556457, 24962574]; PRNP [PMID 19697239, 32715377]; PTK2 [PMID 11673643, 12140745, 12504668, 14660655, 15254339, 16124896 and 64 more]; PZP [PMID 23896426]; RELA [PMID 11673643, 12504668, 16599007, 17640567, 17724089, 18556457 and 2 more]; RHOA [PMID 18556457, 26220685]; S100A7 [PMID 23896426]; S100B [PMID 19515364, 30076900]; SELENOP [PMID 16451871, 19515364, 23896426]; SERPINA1 [PMID 23896426]; SERPINA3 [PMID 23896426].
GCLC changes the state of SERPINA4 [PMID 23896426]; SERPINA5 [PMID 23896426]; SERPIND1 [PMID 23896426]; SERPINE1 [PMID 33952801]; SERPING1 [PMID 23896426]; SIRT1 [PMID 11673643, 12504668, 16599007, 17724089, 18556457, 21728338 and 2 more]; SLC22A4 [PMID 19515364, 25490951]; SLC30A2 [PMID 18556457, 35027733]; SLC5A1 [PMID 20073493]; SLC6A4 [PMID 16272152]; SOD1 [PMID 11673643, 12504668, 16440303, 16599007, 17724089, 18556457 and 3 more]; SP1 [PMID 15760895, 20073493, 24015267]; SRC [PMID 31468104]; STAT3 [PMID 18556457, 33813002]; TF [PMID 10798623, 19515364, 23896426]; TGFB1 [PMID 18556457, 26138014]; TNF [PMID 7536360, 11673643, 12504668, 16599007, 17079650, 17724089 and 12 more]; TP53 [PMID 10531375, 11673643, 12504668, 12807757, 16599007, 17136320 and 9 more]; TP63 [PMID 18556457, 25446071]; TP73 [PMID 18556457, 25446071]; TTR [PMID 23896426]; TXN [PMID 18321861, 19515364]; TXNRD1 [PMID 15521073, 18556457]; VDR [PMID 18556457, 21229763]; VEGFA [PMID 21425301].
GCLC changes the state of VTN [PMID 23896426]; VWF [PMID 18556457, 29571895]; XAF1 [PMID 28507149]; XBP1 [PMID 18556457, 30796460]; XPA [PMID 10783332, 17512921].
GCLC controls consumption of chelidonine [PMID 17724089, 18556457, 21728338, 21833590]; ethanol [PMID 17724089, 18556457, 21728338, 21833590, 32715377]; methylmercury compound [PMID 16599007, 24696865].
GCLC controls expression of VEGFA [PMID 30940545].
GCLC controls production of Mercury [PMID 19515364]; glutathione [PMID 11673643, 16599007, 17724089, 18556457, 21728338, 21833590]; reactive oxygen species [PMID 32715377].
GCLC has its expression controlled by ABCC1 [PMID 21728338]; AHR [PMID 30291945]; BMP4 [PMID 34480604]; CARM1 [PMID 23699174]; CAT [PMID 24866057]; CYP2E1 [PMID 19133322]; EGF [PMID 34480604]; FGF2 [PMID 34480604]; FGF9 [PMID 34480604]; IFNG [PMID 27818126]; IL1A [PMID 27818126]; INHBA [PMID 34480604]; KEAP1 [PMID 11909699, 22476201, 29966676]; KLF4; NFE2L1 [PMID 20805060]; NFE2L2 [PMID 10733945, 11309284, 12234984, 19273602, 20418481, 21402726 and 19 more]; NOG [PMID 27188386]; NQO1 [PMID 17724089, 20351055, 20418481, 21728338, 23535287]; NR1I2 [PMID 30291945]; POR [PMID 34021431]; PRMT1 [PMID 23699174]; RELA [PMID 19747488]; SLC39A2; SNCA; SQSTM1 [PMID 28125038].
GCLC has its expression controlled by TET1 [PMID 23940045]; TGFB1 [PMID 30165855]; TNF [PMID 27818126, 35724838].
GCLC has its state changed by AQP7 [PMID 11972053, 32406909]; AQP9 [PMID 11972053, 19341753, 32406909]; AS3MT [PMID 28537708, 32406909]; CA1 [PMID 23720494]; CALY [PMID 23377617, 30753204]; CAT [PMID 11435997, 23377617]; CTSL [PMID 23968587, 32406909]; CYP2D6 [PMID 23377617, 26763401]; DISC1 [PMID 23377617, 26754951]; EGF [PMID 1502195]; GDNF [PMID 12213621, 23377617]; GSTO1 [PMID 16930657, 32406909]; HMOX1 [PMID 18799798, 23377617]; HSPA1B [PMID 16513158]; IFNA1 [PMID 16005709]; IFNA13 [PMID 16005709]; IFNG [PMID 19306086]; IL1A [PMID 1502195, 9278552]; IL1B [PMID 1502195]; IL6 [PMID 16513158, 20471814, 21333594]; LEP [PMID 10965932]; MCOLN1 [PMID 20864526]; MIR182 [PMID 22045813]; MIR183 [PMID 22045813]; MIR96 [PMID 22045813].
GCLC has its state changed by NBDY [PMID 23720494]; NGB [PMID 19154338]; OGA; PNP [PMID 12928150, 19248796, 32406909]; PPCDC [PMID 23720494]; PSEN1 [PMID 21239495]; SLC11A2 [PMID 19306086]; SLC18A2 [PMID 18533268, 23377617, 29908239]; SLC22A3 [PMID 9830022, 20858707, 23377617]; SLC29A4 [PMID 20858707, 23377617]; SLC30A1 [PMID 18615482]; SLC30A2 [PMID 17065149, 17126599, 17349999, 19494234, 19496757]; SLC30A3 [PMID 17349999]; SLC30A5 [PMID 17234632]; SLC30A8 [PMID 16984975]; SLC31A1 [PMID 17628013, 25594011]; SLC39A1 [PMID 11301334, 12888280, 14525987, 15322118, 17126599, 25089007]; SLC39A4 [PMID 12801924, 14709598, 15322118, 17126599, 17202136]; SLC39A6 [PMID 12839489, 17126599, 18272141]; SLC39A8 [PMID 18390834]; SLC6A3 [PMID 11719704, 16005927, 17250655, 18614672, 19032594, 20875051 and 6 more]; SLCO1B1 [PMID 16479312, 32406909]; SNCA [PMID 17131421, 19032594, 22319455, 23377617, 27026137]; TH [PMID 10661506, 19815691, 21310168, 23377617]; TNF [PMID 7532385, 14999072, 16513158, 19306086, 23377617].
GCLC has its state changed by TRAP1 [PMID 22319455, 23377617]; TRPM7 [PMID 30770447]; TRPV5 [PMID 23968883]; TRPV6 [PMID 21146870]; VDR [PMID 23377617, 27450565].
GCLC is affected by (+)-catechin [PMID 35883890]; (-)-epigallocatechin 3-gallate [PMID 29572906]; (2,4,5-trichlorophenoxy)acetic acid [PMID 16426233]; (R,R,R)-alpha-tocopherol [PMID 24530478]; (S)-naringenin [PMID 31254498]; 1,3-benzothiazole-2-thiol [PMID 20491607]; 1-chloro-2,4-dinitrobenzene [PMID 20146380, 20566472]; 1-fluoro-2,4-dinitrobenzene [PMID 23999411]; 15-deoxy-delta(12,14)-prostaglandin J2 [PMID 21728338]; 17alpha-ethynylestradiol [PMID 20170705, 25064622, 26865667]; 17beta-estradiol [PMID 30165855]; 2,2',4,4'-Tetrabromodiphenyl ether [PMID 25659769]; 2,3,7,8-tetrachlorodibenzodioxine [PMID 15328365, 15800033, 16960034, 19542225, 19933214, 21802500 and 4 more]; 2-(2-amino-3-methoxyphenyl)chromen-4-one [PMID 11909699, 21469739, 24211276, 25201354, 30626086]; 2-(chloromethyl)pyridine [PMID 26198647]; 2-acetamidofluorene [PMID 16426233]; 2-hydroxyethyl methacrylate [PMID 30497689]; 2-tert-butylhydroquinone [PMID 10978506, 12007577, 15946948, 16014739, 17980396, 19183254 and 8 more]; 3,3',5,5'-tetrabromobisphenol A [PMID 30951941]; 3H-1,2-dithiole-3-thione [PMID 15946642, 18367636, 19073213, 19408115, 22959925]; 4,4'-methylene-bis-(2-chloroaniline) [PMID 26198647]; 4,4'-sulfonyldiphenol [PMID 32244372]; 4-hydroxyphenyl retinamide [PMID 21319187, 28973697]; 4-nitro-1,2-phenylenediamine [PMID 26198647]; 4-phenyl-3-furoxancarbonitrile [PMID 22851183].
GCLC is affected by 7,8-dihydroxycoumarin [PMID 30738023]; Altertoxin II [PMID 27178040]; Arsenic [PMID 18487201, 19945496, 23000044, 32188015, 32525701, 33434570]; Arsenic Trioxide [PMID 18801422, 19417148, 22521957, 23426167, 25341331, 25419056 and 1 more]; Augmentin [PMID 34767876]; BAY11-7085 [PMID 22851183]; Bandrowski's base [PMID 20566472]; Bardoxolone methyl [PMID 27480280, 34480604, 35724838]; Bisphenol B [PMID 34186270]; Bromochloroacetonitrile [PMID 35842135]; Brusatol [PMID 27639429]; CH-223191 [PMID 29704546]; CHIR 99021 [PMID 34480604]; Carnosol [PMID 20116392]; Chloroacetonitrile [PMID 35842135]; Copper [PMID 19747488, 20971185, 25119852, 30911355]; DDE [PMID 25263748]; DDT [PMID 26198647, 29477483]; Diallyltetrasulfane [PMID 34887701]; Dibromoacetonitrile [PMID 35842135]; Dichloroacetonitrile [PMID 35842135]; Eicosapentaenoic Acid [PMID 17092368, 25659769]; Ethyl acrylate [PMID 26198647]; FR900359 [PMID 37730182]; FREE Fe [PMID 19073151].
GCLC is affected by GW 9662 [PMID 22851183]; Iron [PMID 19073151]; L-ascorbic acid 2-phosphate [PMID 34480604]; LY294002 [PMID 19073151, 21469739, 26577515, 26686574]; Lactic Acid [PMID 20566472]; MK 571 [PMID 21728338]; Mercury [PMID 17547211, 30359721]; N(alpha)-methyl-L-tryptophan [PMID 31054353]; N-acetyl-L-cysteine [PMID 11820781, 11909699, 16631525, 20851755, 21728338, 24355586 and 2 more]; N-benzyloxycarbonyl-L-leucyl-L-leucyl-L-leucinal [PMID 25263748, 30186748, 33434570]; N-methylnicotinate [PMID 24015256]; N-nitrosodimethylamine [PMID 14600272, 15890375, 17547211]; N-tosyl-L-phenylalanyl chloromethyl ketone [PMID 22851183]; Nodularin [PMID 30562542]; Nonidet P-40 [PMID 26552463]; Polpunonic acid [PMID 27751938]; Resveratrol [PMID 11909699, 15882976, 20060927, 20418481, 21520053, 27818126 and 2 more]; S-Adenosyl-L-methionine [PMID 20146260]; S-butyl-DL-homocysteine (S,R)-sulfoximine [PMID 9675072, 16608839, 17724089, 18556457]; SB 203580 [PMID 25201354, 30626086]; Silver [PMID 22036727, 22546375, 26014281, 27131904]; Thioctic Acid [PMID 16249512, 17940886, 26365678]; Trichloroacetonitrile [PMID 35842135]; XAV939 [PMID 34480604]; Zinc deficiency [PMID 23377617].
GCLC is affected by [6]-Shogaol [PMID 25148906]; acetic acid [PMID 35750087]; acrolein [PMID 12084617, 25145656, 28109747]; acrylamide [PMID 32763439, 37540211]; actinomycin D [PMID 11972604]; aflatoxin B1 [PMID 27153756]; all-trans-retinal [PMID 25331497, 27751755]; all-trans-retinoic acid [PMID 30267739, 33167477]; alpha-hexylcinnamaldehyde [PMID 20566472]; alpha-linolenic acid [PMID 17092368]; ampicillin [PMID 21632981, 26198647]; andrographolide [PMID 25110055, 29355602, 35724838]; anthra[1,9-cd]pyrazol-6(2H)-one [PMID 21469739, 25881548]; antimonite [PMID 32076005]; apigenin [PMID 11864778, 22864849]; arachidonic acid [PMID 16704987, 17092368]; arotinoid acid [PMID 34480604]; arsenite(3-) [PMID 15894712, 19328227, 22476201, 29572906, 32076005, 32406909 and 1 more]; astilbin [PMID 29471006]; azathioprine [PMID 22623647, 26198647]; benzidine [PMID 26198647]; benzo[a]pyrene [PMID 14625279, 15034205, 15894712, 19770486, 20106945, 20713471 and 16 more]; benzo[a]pyrene diol epoxide I [PMID 19150397]; benzoic acid [PMID 20566472]; beta-naphthoflavone [PMID 16426233, 23994337].
GCLC is affected by bisphenol A [PMID 20170705, 20924222, 21786754, 28796629, 30903817, 31207516 and 2 more]; bisphenol F [PMID 32244372, 34186270]; bleomycin A5 [PMID 21040473]; boric acid [PMID 30196486]; bosentan [PMID 29761207]; butanal [PMID 26079696]; butylated hydroxyanisole [PMID 16426233, 25922074]; cadmium atom [PMID 16769250, 21120746, 25388156, 26363317, 30359721]; cadmium dichloride [PMID 11254161, 16769250, 22677785, 23174481, 23741332, 24291162 and 5 more]; cadmium sulfate [PMID 12064557, 16221973, 18654764]; cadmium sulfide [PMID 27866839]; caffeine [PMID 35688186]; cannabidiol [PMID 31518892]; carbamazepine [PMID 24752500]; carnosic acid [PMID 25446857, 26577515, 26686574]; cerium trichloride [PMID 28954213]; chelator [PMID 30911355]; chenodeoxycholic acid [PMID 17724089]; chloroacetaldehyde [PMID 25596134]; chlorogenic acid [PMID 29136249]; chromium atom [PMID 30359721]; cidofovir anhydrous [PMID 25596134]; cinnamaldehyde [PMID 17178418, 21469739, 30806763]; cinnamyl alcohol [PMID 20566472]; cisplatin [PMID 17628013, 20605904, 25596134, 27480280, 28959534, 29471006 and 1 more].
GCLC is affected by clavulanic acid [PMID 34767876]; clobetasol [PMID 16882163]; clodronic acid [PMID 25596134]; cobalt dichloride [PMID 18654764, 19320972, 24386269, 24612858, 29966676]; coniferyl aldehyde [PMID 26275128]; copper(II) chloride [PMID 17211630]; copper(II) sulfate [PMID 19549813]; cortisol [PMID 34480604]; curcumin [PMID 10514034, 17602960, 18299980, 19168576, 19183254, 21256849 and 5 more]; cyclosporin A [PMID 20106945, 21632981, 25562108, 25596134]; cylindrospermopsin [PMID 20936652, 23726867, 32244372]; deguelin [PMID 33512557]; deoxynivalenol [PMID 35307453, 35817260, 37419272]; diallyl disulfide [PMID 34887701, 34896185]; diallyl trisulfide [PMID 34887701]; diazinon [PMID 26198647]; diclofenac [PMID 24752500]; diethyl maleate [PMID 10915739, 10978506, 15115889, 21465251, 25270620, 33545341 and 2 more]; diethyl sulfate [PMID 20491607]; diethylstilbestrol [PMID 15890375, 26198647]; dioxygen [PMID 25596134, 29966676, 35883890]; dipotassium bis[mu-tartrato(4-)]diantimonate(2-) trihydrate [PMID 28713220]; disodium selenite [PMID 18449455, 24383545]; disulfiram [PMID 20566472]; docosahexaenoic acid [PMID 25659769].
GCLC is affected by dopamine [PMID 23377617]; dorsomorphin [PMID 24211276, 27188386]; enzyme inhibitor [PMID 23301498]; ethanol [PMID 10978506, 16792574, 19133322, 34995708]; eugenol [PMID 20566472, 26198647, 30806763]; farnesal [PMID 20491607]; folic acid [PMID 28639913]; formaldehyde [PMID 20491607]; fumaraldehyde [PMID 35750087]; gamma-linolenic acid [PMID 17092368]; genistein [PMID 26865667]; guggulsterone [PMID 22851183]; hemin [PMID 16631525, 33434570]; hexachlorocyclohexane [PMID 26198647]; hexane [PMID 20566472]; hydrogen peroxide [PMID 12598062, 16631525, 20044591, 23410634, 24866057, 31521693 and 1 more]; hydroquinone [PMID 23290930, 23940045, 30547568, 32334435]; ibuprofen [PMID 11909699]; ifosfamide [PMID 25596134]; indometacin [PMID 11820781, 11909699]; iron(2+) sulfate (anhydrous) [PMID 27424009]; isoeugenol [PMID 20566472]; ivermectin [PMID 32959892]; kaempferol [PMID 11864778]; ketoprofen [PMID 11909699].
GCLC is affected by lead diacetate [PMID 26498409]; lead(II) chloride [PMID 18654764, 30359721]; linalool [PMID 20491607]; lithocholic acid [PMID 17724089, 20146260, 20977460]; meloxicam [PMID 20851755]; menadione [PMID 7943345, 11972604, 23410634, 25270620]; mercury dibromide [PMID 26272509, 27188386]; mercury dichloride [PMID 24118919]; mesalamine [PMID 27818126]; methimazole [PMID 20144635, 30047161]; methyl non-2-ynoate [PMID 20491607]; methyl salicylate [PMID 20566472]; methylarsonous acid [PMID 19945496, 20886546, 23876855]; methylisothiazolinone [PMID 30806763]; methylmercury chloride [PMID 20061341, 23458150, 24118919, 27298056, 28001369, 32061141]; microcystin-LR [PMID 30940545]; naphthalene-1,2-diol [PMID 25807370]; naproxen [PMID 11909699]; nickel dichloride [PMID 17547211, 21111804]; nickel sulfate [PMID 16100012, 20491607, 20566472]; nimustine [PMID 9393752]; nitrofurantoin [PMID 34021431]; ochratoxin A [PMID 30291945, 32905824]; oxidopamine [PMID 25446857]; p-chloromercuribenzoic acid [PMID 26272509, 27188386].
GCLC is affected by para-Cresidine [PMID 26198647]; paracetamol [PMID 10915739, 11245408, 11779202, 17202758, 17202762, 17935745 and 23 more]; paraquat [PMID 20851755, 24530478, 24866057]; phenethyl isothiocyanate [PMID 20442190]; phenol [PMID 26198647]; phenylmercury acetate [PMID 26272509, 27188386]; phorbol 13-acetate 12-myristate [PMID 17200146, 18154958, 26198647]; polycyclic arene [PMID 22579512]; propan-2-ol [PMID 20566472]; propanal [PMID 26079696]; pyocyanine [PMID 24015256]; pyrazines [PMID 25056784]; quercetin [PMID 11864778, 19183254, 19798679, 20554019, 21256954, 21632981 and 5 more]; reactive oxygen species [PMID 25800948]; resorcinol [PMID 30806763]; rosuvastatin calcium [PMID 18154958]; rotenone [PMID 17657281, 36586010]; rottlerin [PMID 24211276, 30626086]; selenocystine [PMID 22807314]; selenomethionine [PMID 22807314]; silicon dioxide [PMID 25895662]; silver molecular entity [PMID 21182908]; silver(1+) nitrate [PMID 19733233]; sodium arsenate [PMID 12727804]; sodium arsenite [PMID 12210719, 12441363, 16014739, 20100676, 20805060, 20886546 and 24 more].
GCLC is affected by sodium dodecyl sulfate [PMID 20566472]; staurosporine [PMID 17628013]; succimer [PMID 26378955]; sulforaphane [PMID 17942926, 18547363, 19071154, 19303893, 20442190, 20932822 and 12 more]; sulindac [PMID 11820781, 15946948]; sunitinib [PMID 31533062]; suprofen [PMID 11909699]; tert-butyl hydroperoxide [PMID 19233942, 23410634, 27509014]; tetrachloromethane [PMID 10915739, 21725986, 27339419, 31150632, 31919559, 32063085 and 1 more]; tetramethylpyrazine [PMID 25056784]; triacsin C [PMID 16704987]; trichostatin A [PMID 15901671, 21319187]; troglitazone [PMID 19140230]; tunicamycin [PMID 22959925, 36586010]; urethane [PMID 28818685]; ursodeoxycholic acid [PMID 18687751, 19073151, 20146260]; usnic acid [PMID 27369375]; valproic acid [PMID 15901671, 25716160]; vanillin [PMID 17178418]; zinc dichloride [PMID 18385089, 33645215].
GCLC is in a complex with G3BP1; MYC.